# Zur - Alteromonadales

Organism: Alteromonadales
Source: RegPrecise 3
Regulator type: Transcription factor
Regulation mode: repressor
Genomes: Pseudoalteromonas tunicata D2 (6 genes); Alteromonadales bacterium TW-7 (11 genes); Colwellia psychrerythraea 34H (4 genes); Idiomarina loihiensis L2TR (3 genes); Idiomarina baltica OS145 (2 genes); Pseudoalteromonas haloplanktis TAC125 (3 genes); Glaciecola sp. HTCC2999 (2 genes); Alteromonas macleodii 'Deep ecotype' (7 genes); Pseudoalteromonas atlantica T6c (14 genes)
Most common sites: CTTTTGATATATTATCACATAAC, GTTATGATATACTATCACATAAT, CAAATGTTATAGCATCACAGTTG, GTAATGTTACACTATCTCAATTG, CTTTTGTTATATTATCACAATAT, GAGTTGTTATAGTATAACATCCC

Regulated gene orthologs, most conserved first:
- omr (Zinc-regulated outer membrane receptor): 7 of 9 genomes (PTD2_19912, ATW7_07102, IL1028, OS145_12066, PSHAa1415, MADE_03676, Patl_3627)
- PF03203 (MerC-like membrane protein): 6 of 9 genomes (CPS_0396, IL2274, OS145_08107, GHTCC_010100002164, MADE_00546, Patl_3486)
- omr1 (Zinc-regulated outer membrane receptor): 4 of 9 genomes (ATW7_16054, CPS_1902, GHTCC_010100001624, Patl_0295)
- PF08856 (hypothetical protein): 3 of 9 genomes (PTD2_00701, ATW7_09171, Patl_0300)
- ribA (GTP cyclohydrolase II (EC 3.5.4.25)): 3 of 9 genomes (PTD2_14447, ATW7_11681, PSHAa0529)
- COG4525 (ABC transporter ATP-binding protein): 3 of 9 genomes (ATW7_12973, MADE_01807, Patl_3773)
- COG1277 (hypothetical protein): 3 of 9 genomes (ATW7_12968, MADE_01806, Patl_3774)
- PF12040 (Gll1302 protein): 3 of 9 genomes (ATW7_12963, MADE_01805, Patl_3775)
- rpmJ (LSU ribosomal protein L36p): 2 of 9 genomes (PTD2_02801, PSHAb0382)
- foxA (TonB-dependent siderophore receptor): 2 of 9 genomes (ATW7_12958, Patl_3776)
- yciC (Putative metal chaperone, GTPase of COG0523 family): 2 of 9 genomes (ATW7_09166, Patl_0299)
- zur2 (Zinc uptake regulation protein paralog): 2 of 9 genomes (ATW7_16049, Patl_0297)
- PF11736 (lipoprotein, putative): 2 of 9 genomes (CPS_1814, Patl_0305)
- omr2 (Zinc-regulated outer membrane receptor): 2 of 9 genomes (IL2588, MADE_01528)
- PF05787 (hypothetical protein): 2 of 9 genomes (MADE_00705, Patl_0331)
- rpmE2 (LSU ribosomal protein L31p): 1 of 9 genomes (PTD2_02796)
- PF11751 (Putative exported protein): 1 of 9 genomes (CPS_4490)
- zbp (Predicted zinc-binding protein): 1 of 9 genomes (Patl_0296)

Biological process: Zinc homeostasis
Effector: Zinc ion, (Zn2+)
Regulator family: FUR
